d,d-T80-prallethrin
Mus musculus, Comparative Toxicogenomics Database, MeSH C055818

Interactions in context:
- d,d-T80-prallethrin inhibits the reaction [[Ascorbic Acid co-treated with beta-glycerophosphoric acid co-treated with Dexamethasone co-treated with INS protein] results in increased expression of BGLAP mRNA] (PMID 32473317)
- d,d-T80-prallethrin promotes the reaction [[Ascorbic Acid co-treated with beta-glycerophosphoric acid co-treated with Dexamethasone co-treated with INS protein] results in increased expression of FABP4 mRNA] (PMID 32473317)
- d,d-T80-prallethrin inhibits the reaction [[Ascorbic Acid co-treated with beta-glycerophosphoric acid co-treated with Dexamethasone co-treated with INS protein] results in increased expression of SP7 mRNA] (PMID 32473317)
- d,d-T80-prallethrin binds to and results in increased activity of NR1I2 protein (PMID 33049310)
- d,d-T80-prallethrin binds to and results in increased activity of PPARG protein (PMID 33049310)

Effects on cell and tissue processes:
- d,d-T80-prallethrin promotes the reaction [[[1-Methyl-3-isobutylxanthine co-treated with INS1 protein] affects cellular lipid metabolic process] which results in increased abundance of Lipids], in 3T3-L1 Cells (PMID 34323617)
- d,d-T80-prallethrin promotes the reaction [[[Dexamethasone co-treated with 1-Methyl-3-isobutylxanthine co-treated with INS1 protein] affects cellular lipid metabolic process] which results in increased abundance of Lipids], in Skull, Bone Marrow, Stromal Cells, Cell Line (PMID 34323617)
- d,d-T80-prallethrin promotes the reaction [[Ascorbic Acid co-treated with beta-glycerophosphoric acid co-treated with Dexamethasone co-treated with INS protein] results in increased fat cell differentiation], in Bone Marrow, Stromal Cells, Cells, Cultured (PMID 32473317)
- d,d-T80-prallethrin promotes the reaction [[Dexamethasone co-treated with 1-Methyl-3-isobutylxanthine co-treated with INS protein] results in increased fat cell differentiation], in 3T3-L1 Cells (PMID 32473317)
- d,d-T80-prallethrin promotes the reaction [[Dexamethasone co-treated with 1-Methyl-3-isobutylxanthine co-treated with INS protein] results in increased fat cell differentiation], in Skull, Bone Marrow, Stromal Cells, Cell Line (PMID 32473317)
